Data on one enzyme class from the literature (BRENDA) (part 7 of 9)
Reaction: ATP + L-phenylalanine + tRNAPhe = AMP + diphosphate + L-phenylalanyl-tRNAPhe

Specific activity:
- 0.0107 µmol/min/mg; Chlorobium limicola [Rauhut 1986a]
- 0.074 µmol/min/mg (purified native enzyme); Staphylococcus aureus [Savopoulos 2001]
- 0.092 µmol/min/mg; Synechococcus elongatus PCC 7942 = FACHB-805 [Rauhut 1986a]
- 0.11 µmol/min/mg; Phaseolus vulgaris [Rauhut 1986a]
- 0.12 µmol/min/mg (purified recombinant enzyme); Staphylococcus aureus [Savopoulos 2001]
- 0.124 µmol/min/mg; Gallus gallus [Gabius 1982a]
- 0.19 µmol/min/mg (pure enzyme); Homo sapiens [Moor 2003]
- 0.198 µmol/min/mg; Thermus thermophilus [Ankilova 1988]
- 0.21 µmol/min/mg (purified enzyme, 37°C); Thermus thermophilus [Stepanov 1998]
- 0.31 µmol/min/mg (purified recombinant enzyme expressed in Escherichia coli, 37°C); Thermus thermophilus [Stepanov 1998]
- 0.385 µmol/min/mg; Saccharomyces cerevisiae [Diatewa 1980]
- 1.15 µmol/min/mg; Methanosarcina barkeri [Rauhut 1984b]
- 19.8 µmol/min/mg; Escherichia coli [Ducruix 1983]

Function:
- evolution (architecture of four helix-bundle interface, characteristic of class IIc heterotetrameric aaRSs, is changed, each of the two long helices belonging to CLM transformed into the coil-short helix structural fragments. The N-terminal domain of the alpha-subunit in EcPheRS forms compact triple helix domain); Escherichia coli [Mermershtain 2011]
- malfunction (mutation of the human mitochondrial phenylalanine-tRNA synthetase causes infantile-onset epilepsy and cytochrome c oxidase deficiency); Homo sapiens [Almalki 2014]
- malfunction (pathogenic variants of the FARS2 gene, encoding the human mitochondrial phenylalanine-tRNA synthetase lead to spastic paraplegia or fatal infantile Alpers encephalopathy); Homo sapiens [Kartvelishvili 2017]
- physiological function (cytosolic phenylalanyl-tRNA synthetase exerts control over the translation accuracy, hydrolyzing misacylated products, while the monomeric mitochondrial enzyme lacks the editing activity); Homo sapiens [Kartvelishvili 2016]

Localisation:
- chloroplast; Phaseolus vulgaris [Rauhut 1985c, Rauhut 1986a]
- cytoplasm; Saccharomyces cerevisiae, Glycine max, Gallus gallus, Phaseolus vulgaris, Homo sapiens [Fasiolo 1989, Swamy 1980, Gabius 1982b, Gabius 1982c, Gabius 1983b, Rauhut 1985c, Targoff 2008, Moor 2011, Moghal 2016]
- cytoplasm (ctPheRS); Saccharomyces cerevisiae [Reynolds 2010]
- cytosol; Saccharomyces cerevisiae [Roy 2005]
- mitochondrion; Saccharomyces cerevisiae, Gallus gallus, Homo sapiens [Diatewa 1980, Gabius 1982a, Gabius 1982b, Gabius 1982c, Gabius 1983b, Roy 2005, Levin 2007, Reynolds 2010, Banerjee 2011, Almalki 2014, Moor 2011, Kartvelishvili 2016, Kartvelishvili 2017]
- mitochondrion (mitochondrial PheRS is nuclear-encoded); Homo sapiens [Klipcan 2008]
- mitochondrion (mitochondrial isozyme); Homo sapiens [Bullard 1999]
- mitochondrion (mtPheRS); Saccharomyces cerevisiae [Reynolds 2010]

Source tissue:
- enzyme content is increased in cancer cell lines, with the beta-subunit showing higher expression levels than the alpha-subunit; Homo sapiens [Rodova 1999]
- A-549 cell (lung carcinoma cell line); Homo sapiens [Rodova 1999]
- brain; Homo sapiens [Rodova 1999]
- CHO cell; Cricetulus griseus [Popp 2015]
- cotyledon; Glycine max [Swamy 1980]
- embryo; Homo sapiens [Rodova 1999]
- G-361 cell; Homo sapiens [Rodova 1999]
- heart; Homo sapiens [Rodova 1999]
- HeLa-S3 cell (high content); Homo sapiens [Rodova 1999]
- HL-60 cell (promyelocytic leukemia cell line, high content); Homo sapiens [Rodova 1999]
- K-562 cell (chronic myelogenous leukemic cell line, high content); Homo sapiens [Rodova 1999]
- kidney (low content, embryonic and adult); Homo sapiens [Rodova 1999]
- larva; Bombyx mori [Teramoto 2016]
- leaf; Phaseolus vulgaris [Rauhut 1985c, Rauhut 1986a]
- liver; Bos taurus, Gallus gallus, Ovis aries, Meleagris gallopavo [Vartanian 1990, Gabius 1982a, Brevet 1982, Gabius 1982b, Gabius 1982c, Gabius 1983a]
- liver (low content); Homo sapiens [Rodova 1999]
- lung; Homo sapiens [Targoff 2008]
- lung (low content); Homo sapiens [Rodova 1999]
- MOLT-4 cell (lymphoblastic leukemia cell line); Homo sapiens [Rodova 1999]
- muscle; Homo sapiens [Targoff 2008]
- myoblast; Homo sapiens [Almalki 2014]
- pancreas; Homo sapiens [Rodova 1999]
- placenta; Homo sapiens [Zakharova 1990, Nazarenko 1992]
- placenta (low content); Homo sapiens [Rodova 1999]
- RAJI cell; Homo sapiens [Rodova 1999]
- silk gland; Bombyx mori [Teramoto 2010, Teramoto 2016]
- skeletal muscle; Homo sapiens [Rodova 1999]
- SW-480 cell (colorectal adenocarcinoma cell line, high content); Homo sapiens [Rodova 1999]

Post-translational modification:
- glycoprotein (the large subunit of the mitochondrial enzyme is a glycoprotein with nearly 3% carbohydrate by weight. The carbohydrates present are: glucose, N-acetylglucosamine, mannose, galactose and N-acetylneuraminic acid); Saccharomyces cerevisiae [Gabius 1983b]

Variants:
- construction of a truncated mutant PheRSDELTAB2A294G, lacking the B2 domain, which shows kinetics for in vitro aminoacylation comparable to the wild-type enzyme, a 2-fold drop compared to full-length PheRS in the catalytic efficiency of Tyr-tRNAPhe hydrolysis; Escherichia coli [Roy 2006]
- construction of enzyme mutants with better crystallization abilities, e.g. a PheRS variant which has both domains I and IV removed, or PheRS surface mutants, overview; Staphylococcus haemolyticus [Evdokimov 2008]
- editing-defective PheRS variants display significantly increased tyrosylation levels in the presence of EF-Tu, likely through elongation factor Tu, EF-Tu, protection of synthesized Tyr-tRNAPhe from hydrolysis, overview; Escherichia coli [Ling 2007]
- engineering of a mutated counter-selectable marker based on the Burkholderia pseudomallei PheS, i.e. the alpha-subunit of PheRS protein, effectiveness in three different transformed Burkholderia species, the mutant PheS protein effectively killed 100% of the bacteria in the presence of 0.1% 4-chlorophenylalanine, overview. Assembling of mutant pheS on several allelic replacement vectors, in addition to construction of selectable markers based on tellurite and trimethoprim resistance that are excisable by flanking unique FLP recombination target sequences, overview; Burkholderia pseudomallei [Barrett 2008]
- the N-terminal His-tag does not influence the kinetic parameters of tRNAPhe aminoacylation, cleavage of the His-tag by thrombin leads to nonspecific splitting of the enzyme that occurs in parallel to the main reaction; Homo sapiens [Moor 2002]
- the editing domain of PheRS is transplanted at internal sites into Escherichia coli iodoTyrRS to edit tyrosyl-tRNATyr and thereby improve the overall specificity for 3-iodo-L-tyrosine, overview; Thermus thermophilus, Escherichia coli, Pyrococcus horikoshii [Oki 2008]
- A141W (site-directed mutagenesis, the mutant exhibits high tyrosine mischarging activity); Pyrococcus horikoshii [Sasaki 2006]
- A249G/A356W (mutant enzyme with A294G mutation in alpha-subunit and A356W mutation in beta-subunit, kcat/Km is 6.6% of wild-type value); Escherichia coli [Roy 2004]
- A249G/E334A (mutant enzyme with A294G mutation in alpha-subunit and E334A mutation in beta-subunit, kcat/Km is 60% of wild-type value); Escherichia coli [Roy 2004]
- A249G/H265A (mutant enzyme with A294G mutation in alpha-subunit and H265A mutation in beta-subunit, kcat/Km is 52% of wild-type value); Escherichia coli [Roy 2004]
- A249G/H265L (mutant enzyme with A294G mutation in alpha-subunit and H265L mutation in beta-subunit, kcat/Km is 63% of wild-type value); Escherichia coli [Roy 2004]
- A249G/T354W (mutant enzyme with A294G mutation in alpha-subunit and T354W mutation in beta-subunit, kcat/Km is 26% of wild-type value); Escherichia coli [Roy 2004]
- A293X (p-fluorophenylalanine-resistant strain with Ala294Ser, Ala293X or Ala295X mutation. Phe293 and Phe295 are not directly involved in substrate binding, but replacements of these residues affect PheRS stability. Exchanges at position 294 alter the binding of Phe, and certain mutants show pronounced changes in specificity towards Phe analogues); Escherichia coli [Kast 1991]
- A294G (EcPheRS mutant); Escherichia coli [Reynolds 2010]
- A294G (mutant enzyme with A294G mutation in alpha-subunit, kcat/Km is 58% of wild-type value); Escherichia coli [Roy 2004]
- A294G (mutation of the catalytical alpha-subunit, constructed mutant shows relaxed substrate specificity, efficient incorporation of p-iodo, p-ethynyl-, p-cyano-, and p-azidophenylalanines, but not p-acetylphenylalanine, into protein in the Escherichia coli host); Escherichia coli [Datta 2002]
- A294G (thermosensitive active site mutant strain NP37 enzyme); Escherichia coli [Roy 2006]
- A294G (thermosensitive active site mutant, the suppressor tRNAPhe CUA is misacylated with 4-iodo-L-phenylalanine by the mutant at a high magnesium-ion concentration of 70 mM); Escherichia coli [Kodama 2006]
- A294S (p-fluorophenylalanine-resistant strain with Ala294Ser, Ala293X or Ala295X mutation. Phe293 and Phe295 are not directly involved in substrate binding, but replacements of these residues affect PheRS stability. Exchanges at position 294 alter the binding of Phe, and certain mutants show pronounced changes in specificity towards Phe analogues); Escherichia coli [Kast 1991]
- A295X (p-fluorophenylalanine-resistant strain with Ala294Ser, Ala293X or Ala295X mutation. Phe293 and Phe295 are not directly involved in substrate binding, but replacements of these residues affect PheRS stability. Exchanges at position 294 alter the binding of Phe, and certain mutants show pronounced changes in specificity towards Phe analogues); Escherichia coli [Kast 1991]
- A333G (mtPheRS mutant); Saccharomyces cerevisiae [Reynolds 2010]
- A450G (mutation in subunit alpha, tRNAPhe substrate specificity and flexibilty in charging pPhe variants compared to the wild-type enzyme); Bombyx mori [Teramoto 2010]
- A450G (the mutant shows normal cocoon production); Bombyx mori [Teramoto 2016]
- alphaDELTA1-175 (truncated N-terminal domain of the alpha subunit of hcPheRS); Homo sapiens [Finarov 2010]
- alphaDELTA60-170 (truncated N-terminal domain of the alpha subunit of hcPheRS); Homo sapiens [Finarov 2010]
- D234A (site-directed mutagenesis, the mutant exhibits moderate tyrosine mischarging activity, the mutant PheRS incorrectly hydrolyze the cognate Phe-tRNAPhe); Pyrococcus horikoshii [Sasaki 2006]
- D286R (the mutant shows improvement of activity over the parental enzyme); Methanocaldococcus jannaschii [Gan 2017]
- D289Y (the mutant shows 52% of wild type activity); Homo sapiens [Kartvelishvili 2017]
- D325Y (the mutation is associated with early-onset epilepsy and isolated complex IV deficiency in muscle. The mutant is unable to bind ATP and shows consequently undetectable aminoacylation activity); Homo sapiens [Almalki 2014]
- E127A (site-directed mutagenesis, the mutant exhibits low tyrosine mischarging activity); Pyrococcus horikoshii [Sasaki 2006]
- E219A (site-directed mutagenesis, the mutant is similar to the wild-type enzyme); Pyrococcus horikoshii [Sasaki 2006]
- F145A (site-directed mutagenesis, the mutant is similar to the wild-type enzyme); Pyrococcus horikoshii [Sasaki 2006]
- G273S (inactive); Homo sapiens [Kartvelishvili 2017]
- G458A (ctPheRS mutant); Saccharomyces cerevisiae [Reynolds 2010]
- H123P (inactive); Homo sapiens [Kartvelishvili 2017]
- H283T/P284S/M285D/D286V (the mutant shows approximate 8fold improvement of activity over the parental enzyme); Methanocaldococcus jannaschii [Gan 2017]
- H99D (the mutant shows 2.7% of wild type activity); Homo sapiens [Kartvelishvili 2017]
- I216A (site-directed mutagenesis, the mutant is similar to the wild-type enzyme); Pyrococcus horikoshii [Sasaki 2006]
- K33C/T351C (mutant, crosslinked catalytic and RNA-binding domains, results in a closed form of mtPheRS that still catalyses ATP-dependent Phe activation, but is no longer able to transfer Phe to tRNA and complete the aminoacylation reaction); Homo sapiens [Yadavalli 2009]
- L168A (site-directed mutagenesis, the mutant exhibits moderate tyrosine mischarging activity and shows reduced Tyr-tRNAPhe deacylation activity); Pyrococcus horikoshii [Sasaki 2006]
- L202A (site-directed mutagenesis, the mutant PheRS incorrectly hydrolyze the cognate Phe-tRNAPhe); Pyrococcus horikoshii [Sasaki 2006]
- L210A (site-directed mutagenesis, the mutant is similar to the wild-type enzyme); Pyrococcus horikoshii [Sasaki 2006]
- N217A (site-directed mutagenesis, the mutant exhibits high tyrosine mischarging activity and shows abolished Tyr-tRNAPhe deacylation activity); Pyrococcus horikoshii [Sasaki 2006]
- N280S (the mutant displays wild-type aminoacylation activity and stability with respect to their free energies of unfolding, but are less stable at low pH. It shows no significant loss in secondary structure. The mutant retains less activity than wild-type enzyme after refolding for mitochondrial import); Homo sapiens [Banerjee 2011]
- N412G/T415G/S418C/S437F (the mutant prefers 2-L-naphthylalanine as substrate); Saccharomyces cerevisiae [Kwon 2015]
- P258A/F261P/H283L/M285F/D286Y (the mutant shows improvement of activity over the parental enzyme); Methanocaldococcus jannaschii [Gan 2017]
- P284V/D286R (the mutant shows improvement of activity over the parental enzyme); Methanocaldococcus jannaschii [Gan 2017]
- P49A (the mutant shows 78% of wild type activity); Homo sapiens [Kartvelishvili 2017]
- Q126A (site-directed mutagenesis, the mutant shows reduced Tyr-tRNAPhe deacylation activity); Pyrococcus horikoshii [Sasaki 2006]
- R117G (the mutant shows 2.1% of wild type activity); Homo sapiens [Kartvelishvili 2017]
- R137A (site-directed mutagenesis, the mutant exhibits low tyrosine mischarging activity and shows reduced Tyr-tRNAPhe deacylation activity); Pyrococcus horikoshii [Sasaki 2006]
- R223A (site-directed mutagenesis, the mutant exhibits moderate tyrosine mischarging activity and shows reduced Tyr-tRNAPhe deacylation activity); Pyrococcus horikoshii [Sasaki 2006]
- R383C (the mutant shows 43% of wild type activity); Homo sapiens [Kartvelishvili 2017]
- R387Q (the mutant shows 86% of wild type activity); Homo sapiens [Kartvelishvili 2017]
- S211A (site-directed mutagenesis, the mutant PheRS incorrectly hydrolyze the cognate Phe-tRNAPhe); Pyrococcus horikoshii [Sasaki 2006]
- S57C (the mutant displays wild-type aminoacylation activity and stability with respect to their free energies of unfolding, but are less stable at low pH. It shows no significant loss in secondary structure. The mutant retains less activity than wild-type enzyme after refolding for mitochondrial import); Homo sapiens [Banerjee 2011]
- S57C/N280S (Ser57 and Asn280 map to positions away from the catalytic center and the anticodon binding domain of hmtPheRS, the mutant does not show significant loss in secondary structure or aminoacylation activity in vitro compared to wild-type enzyme. The S57C/N280S double mutant had remarkable stability even at low pH); Homo sapiens [Banerjee 2011]
- T210M (the mutant shows 140% of wild type activity); Homo sapiens [Kartvelishvili 2017]
- T221A (site-directed mutagenesis, the mutant is similar to the wild-type enzyme); Pyrococcus horikoshii [Sasaki 2006]
- T236A (site-directed mutagenesis, the mutant PheRS incorrectly hydrolyze the cognate Phe-tRNAPhe); Pyrococcus horikoshii [Sasaki 2006]
- T251G (constructed mutant shows relaxed substrate specificity, efficient incorporation of p-acetylphenylalanine and reactive aryl ketones into protein in the Escherichia coli host); Escherichia coli [Datta 2002]
- T407A (the mutant shows normal cocoon production); Bombyx mori [Teramoto 2016]
- T407A/A450G (the mutant shows decreased cocoon production); Bombyx mori [Teramoto 2016]
- T407G (the mutant shows decreased cocoon production); Bombyx mori [Teramoto 2016]
- T415G (the variant shows 10-fold higher activation activity toward Trp than 2-L-naphthylalanine); Saccharomyces cerevisiae [Kwon 2015]
- Y189A (site-directed mutagenesis, the mutant exhibits low tyrosine mischarging activity); Pyrococcus horikoshii [Sasaki 2006]

Subunits:
- EcPheRS consists of 11 structural domains. Three of them: the N-terminus, A1 and A2 belong to the alpha-subunit and B1-B8 domains to the beta subunit. The N-terminal domain of the alpha-subunit in EcPheRS forms compact triple helix domain, structure comparisons, overview; Escherichia coli [Mermershtain 2011]
- all forms of homologous subunits have no catalytic activity; Thermus thermophilus, Escherichia coli [Bobkova 1991]
- alphabeta organization, the alpha-subunit is the catalytically active one; Thermus thermophilus [Vasil'eva 2000]
- beta-subunits exist in solution mainly in the monomeric form with negligible formation of beta2-dimers. The alpha-subunits predominantly form alpha2-dimers; Escherichia coli [Bobkova 1990, Bobkova 1991]
- both alpha- and beta-subunits mainly exist in the dimeric form; Thermus thermophilus [Bobkova 1990]
- enzyme is part of an aminoacyl-tRNA synthetase complex which is resistant to dissociation when subjected to gel filtration; Haloarcula marismortui [Goldgur 1994]
- human mitPheRS consists of four major parts: the N-terminal region, residues 1-47, the catalytic domain, residues 48-289, the linker region, residues 290-322, and the C-terminal domain, residues 323-415. Multimeric organization is not a prerequisite for phenylalanylation activity, as monomeric mitochondrial phenylalanyl-tRNA synthetase is also active. The anticodon binding domain of the beta subunit of alphabeta2 PheRS is located at the C-terminus of mitPheRS overlapping with the acceptor stem of phenylalanine transfer RNA, structure, overview; Homo sapiens [Klipcan 2008]
- human mitPheRS is a chimera of the bacterial beta-subunit of PheRS and the B8 domain of its beta-subunit, together, the beta-subunit and the RNP-domain, i.e. B8 domain, at the C-terminus form the minimal structural set to construct an enzyme with phenylalanylation activity, overview; Homo sapiens [Levin 2007]
- structure analysis and structure-activity relationship, overview; Staphylococcus haemolyticus [Evdokimov 2008]
- structure molecular dynamics simulations of hmtPheRS, wild-type and mutant enzymes, overview; Homo sapiens [Banerjee 2011]
- the N-terminal fragment of the PheRS beta-subunit includes the editing domain B3/4, which has archaea/eukarya-specific insertions/deletions and adopts a different orientation relative to other domains, as compared with that of bacterial PheRS, structure, overview; Pyrococcus horikoshii [Sasaki 2006]
- the amino terminal part of each beta-subunit represents the main tRNA binding domain and is not involved in either catalysis or subunit interactions. The trypsin resistant alpha2beta2 core contains the catalytic site as well as contact areas between subunits; Saccharomyces cerevisiae [Fasiolo 1989]
- the catalytic function resides in the alpha-subunit, while the beta-subunit provides several binding-like domains for OB, RNP, SH3, and DNA; Homo sapiens [Rodova 1999]
- the enzyme is modularly composed of several different domains; Thermus thermophilus [Lechler 1998]
- the mitochondrial isozyme is a single polypeptide chain, which bears similarities in structure to the alpha/beta subunit organization of bacterial enzymes; Homo sapiens [Bullard 1999]
- the separated subunits do not possess any detectable tRNA-amino-acylation activity; Thermus thermophilus, Escherichia coli [Bobkova 1990, Bobkova 1991]
- the tRNA-binding sites are formed on heavy beta-subunits of the enzyme. The catalytic center of tRNA aminoacylation is formed in the contact region of subunits; Escherichia coli [Khodyreva 1985]
- x * 57600, alpha-subunit, + x * 66200, beta-subunit, amino acid sequence determination; Thermococcus kodakarensis [Shiraki 2003]
- x * 59000 (alpha) + x * 72000 (beta); Bos taurus [Vartanian 1990]
- x * 60000, alpha-subunit, + x * 70000, beta-subunit, SDS-PAGE; Homo sapiens [Targoff 2008]
- x * 74000 (alpha) + x * 63000 (beta), SDS-PAGE; Homo sapiens [Zakharova 1990]
- x * 80000, SDS-PAGE; Glycine max [Swamy 1980]
- dimer; Homo sapiens [Yadavalli 2009]
- dimer (1 * 33000 (alpha) + 1 * 42000 (beta), SDS-PAGE); Phaseolus vulgaris [Rauhut 1986a]
- dimer (1 * 55000, alpha-subunit, + 1 * 57000, beta-subunit, alphabeta, amino acid determination); Homo sapiens [Rodova 1999]
- dimer (1 * 55000, alpha-subunit, + 1 * 57000, beta-subunit, alphabeta2, amino acid determination); Homo sapiens [Rodova 1999]
- heterodimer (1 * 54000, alpha-subunit, + 1 * 62000, beta-subunit, SDS-PAGE); Bombyx mori [Teramoto 2010]
- heterodimer (1 * 80000 + 1 * 41000, SDS-PAGE); Pseudomonas aeruginosa [Hu 2015]
- heterodimer (1 * 85000 + 1 * 42000, SDS-PAGE); Streptococcus pneumoniae [Hu 2015]
- heterotetramer (EcPheRS is a (alphabeta)2 heterotetramer, built of two alphabeta heterodimers); Escherichia coli [Mermershtain 2011]
- heterotetramer (EcPheRS, alpha and beta-subunits, the alpha-subunits contain the actice site, the beta-subunits harbor the editing site); Escherichia coli [Reynolds 2010]
- heterotetramer (build of two alphabeta heterodimers); Homo sapiens [Finarov 2010]
- heterotetramer (ctPheRS, alpha and beta-subunits, the alpha-subunits contain the actice site, the beta-subunits harbor the editing site); Saccharomyces cerevisiae [Reynolds 2010]
- heterotetramer (two alpha and two beta subunits); Homo sapiens [Finarov 2009]
- monomer; Homo sapiens [Reynolds 2010, Kartvelishvili 2016]
- monomer (1 * 48000, recombinant enzyme, SDS-PAGE); Homo sapiens [Levin 2007]
- monomer (1 * 48000, recombinant mitochondrial isozyme, analytical sedimentation centrifugation); Homo sapiens [Bullard 1999]
- monomer (1 * 49600, sequence calculation); Homo sapiens [Klipcan 2008]
- monomer (mtPheRS, alpha-subunit monomer, catalytic domain); Saccharomyces cerevisiae [Reynolds 2010]
- oligomer (PheRs is a multidomain (alphabeta)2 heterotetrameric protein, the alpha subunit forms the catalytic core of the enzyme, while the beta subunit contains a number of autonomous structural modules with a wide range of functions including tRNA anticodon binding and editing of the misaminoacylated species Tyr-tRNAPhe); Escherichia coli [Roy 2006]
- tetramer; Homo sapiens [Moor 2003]
- tetramer ((alphabeta)2 heterotetramer); Thermus thermophilus [Moor 2006]

Enzyme: EC 6.1.1.20: phenylalanine-tRNA ligase.

References:
[Goldgur 1994] Goldgur, Y.; Safro, M. Aminoacyl-tRNA synthetases from Haloarcula marismortui: an evidence for a multienzyme complex in a procaryotic system (1994), Biochem. Mol. Biol. Int., 32, 1075-1083.
[Zakharova 1990] Zakharova, O.D.; Kotenko, I.; Lavrik, O.I. Phenylalanyl-tRNA-synthetase from human placenta: isolation and characteristics (1990), Biokhimiia, 55, 1025-1031.
[Bobkova 1990] Bobkova, E.V.; Volfson, A.D.; Ankilova, V.N.; Lavrik, O.I. Separation and comparative characteristics of subunits of phenylalanyl-tRNA synthetase from Escherichia coli MRE-600 and Thermus thermophilus HB8 (1990), Biokhimiia, 55, 525-533.
[Vartanian 1990] Vartanian, O.A.; Mashanov-Golikov, A.V.; Vol'fson, A.D.; Zakharova, O.D.; Lavrik, O.I.; Filonenko, V.V.; Beresten, S.F. Express method of isolation of mammalian phenylalanine-tRNA synthetase and preparation of monoclonal antibodies against this enzyme (1990), Mol. Biol. (Mosk.), 24, 788-794.
[Ankilova 1988] Ankilova, V.N.; Reshetnikova, L.S.; Chernaya, M.M.; Lavrik, O.I. Phenylalanyl-tRNA synthetase from Thermus thermophilus HB8. Purification and properties of the crystallizing enzyme (1988), FEBS Lett., 227, 9-13.
[Fasiolo 1989] Fasiolo, F.; Sanni, A.; Potier, S.; Ebel, J.P.; Boulanger, Y. Identification of the major tRNAPhe binding domain in the tetrameric structure of cytoplasmic phenylalanyl-tRNA synthetase from baker's yeast (1989), FEBS Lett., 242, 351-356.
[Bobkova 1991] Bobkova, E.V.; Mashanov-Golikov, A.V.; Wolfson, A.; Ankilova, V.N.; Lavrik, O.I. Comparative study of subunits of phenylalanyl-tRNA synthetase from Escherichia coli and Thermus thermophilus (1991), FEBS Lett., 290, 95-98.
[Kast 1991] Kast, P.; Hennecke, H. Amino acid substrate specificity of Escherichia coli phenylalanyl-tRNA synthetase altered by distinct mutations (1991), J. Mol. Biol., 222, 99-124.
[Nazarenko 1992] Nazarenko, I.A.; Peterson, E.T.; Zakharova, O.D.; Lavrik, O.I.; Uhlenbeck, O.C. Recognition nucleotides for human phenylalanyl-tRNA synthetase (1992), Nucleic Acids Res., 20, 475-478.
[Diatewa 1980] Diatewa, M.; Stahl, A.J.C. Purification and subunit structure of mitochondrial phenylalanyl-tRNA synthetase from yeast (1980), Biochem. Biophys. Res. Commun., 94, 189-198.
[Swamy 1980] Swamy, G.S.; Pillay, D.T.N. Purification and some properties of phenylalanyl-tRNA synthetase from soybean (Glycine max L.) (1980), Plant Sci. Lett., 20, 99-107.
[Gabius 1982a] Gabius, H.J.; Cramer, F. Purification and subunit structure of phenylalanyl-tRNA synthetase from hen liver mitochondria (1982), Biochem. Biophys. Res. Commun., 106, 325-330.
[Brevet 1982] Brevet, A.; Plateau, A.; Cirakoglu, B.; Pailliez, J.P.; Blanquet, S. Zinc-dependent synthesis of 5',5'-diadenosine tetraphosphate by sheep liver lysyl- and phenylalanyl-tRNA synthetases (1982), J. Biol. Chem., 257, 14613-14615.
[Gabius 1982b] Gabius, H.J.; Freist, W.; Cramer, F. Phenylalanyl-tRNA synthetases from hen liver cytoplasm and mitochondria, yeast cytoplasm and mitochondria, and from Escherichia coli: substrate specificity relationship with regard to ATP analogs (1982), Hoppe-Seyler's Z. Physiol. Chem., 363, 1241-1246.
[Gabius 1982c] Gabius, H.J.; Cramer, F. Phenylalanyl-tRNA synthetases from cytoplasm and mitochondria of yeast and hen liver: comparison of their structural and catalytic properties (1982), Hoppe-Seyler's Z. Physiol. Chem., 363, 1473-1481.
[Gabius 1983a] Gabius, H-J.; von der Haar, F.; Cramer, F. Evolutionary aspects of accuracy of phenylalanyl-tRNA synthetase. A comparative study with enzymes from Escherichia coli, Saccharomyces cerevisiae, Neurospora crassa, and turkey liver using phenylalanine (1983), Biochemistry, 22, 2331-2339.
[Gabius 1983b] Gabius, H.J.; Engelhardt, R.; Piel, N.; Sternbach, H.; Cramer, F. Phenylalanyl-tRNA synthetase from yeast cytoplasm and mitochondria. The presence of a carbohydrate moiety in the mitochondrial enzyme and immunological evidence for structural relationship (1983), Biochim. Biophys. Acta, 743, 451-454.
[Ducruix 1983] Ducruix, A.; Hounwanou, N.; Reinbolt, J.; Boulanger, Y.; Blanquet, S. Purification and reversible subunit dissociation of overproduced Escherichia coli phenylalanyl-tRNA synthetase (1983), Biochim. Biophys. Acta, 741, 244-250.
[Rauhut 1984b] Rauhut, R.; Gabius, H.J.; Kuhn, W.; Cramer, F. Phenylalanyl-tRNA synthetase from the archaebacterium Methanosarcina barkeri (1984), J. Biol. Chem., 259, 6340-6345.
[Rauhut 1985c] Rauhut, R.; Gabius, H.J.; Cramer, F. Evolutionary aspects of accuracy of phenylalanyl-tRNA synthetase. Accuracy of the cytoplasmic and chloroplastic enzymes of a higher plant (Phaseulos vulgaris) (1985), Biochemistry, 24, 4052-4057.
[Khodyreva 1985] Khodyreva, S.N.; Moor, N.A.; Ankilova, V.N.; Lavrik, O.I. Phenylalanyl-tRNA synthetase from E. coli MRE-600: analysis of the active site distribution on the enzyme subunit by affinity labelling (1985), Biochim. Biophys. Acta, 830, 206-212.
[Rauhut 1986a] Rauhut, R.; Gabius, H.J.; Cramer, F. Phenylalanyl-tRNA synthetase from chloroplast of a higher plant (Phaseolus vulgaris). Purification and comparison of its structural, functional, and immunological properties with those of the enzymes from the corresponding cytoplasm, the cyanobacterium Anacystis nidulans, and the photosynthetic green sulfur bacterium Chlorobium limicola (1986), J. Biol. Chem., 261, 2799-2803.
[Rodova 1999] Rodova, M.; Ankilova, V.; Safro, M.G. Human phenylalanyl-tRNA synthetase: cloning, characterization of the deduced amino acid sequences in terms of the structural domains and coordinately regulated expression of the alpha and beta subunits in chronic myeloid leukemia cells (1999), Biochem. Biophys. Res. Commun., 255, 765-773.
[Moor 2003] Moor, N.; Lavrik, O.; Favre, A.; Safro, M. Prokaryotic and eukaryotic tetrameric phenylalanyl-tRNA synthetases display conservation of the binding mode of the tRNAPhe CCA end (2003), Biochemistry, 42, 10697-10708.
[Vasil'eva 2000] Vasil'eva, I.A.; Ankilova, V.N.; Lavrik, O.I.; Moor, N.A. Interaction of T. thermophilus phenylalanyl-tRNA synthetase with the 3'-terminal nucleotide of tRNAPhe (2000), Biochemistry, 65, 1157-1166.
[Stepanov 1998] Stepanov, V.G.; Moor, N.A.; Ankilova, V.N.; Vasil'eva, I.A.; Sukhanova, M.V.; Lavrik, O.I. A peculiarity of the reaction of tRNA aminoacylation catalyzed by phenylalanyl-tRNA synthetase from the extreme thermophile Thermus thermophilus (1998), Biochim. Biophys. Acta, 1386, 1-15.
[Datta 2002] Datta, D.; Wang, P.; Carrico, I.S.; Mayo, S.L.; Tirrell, D.A. A designed phenylalanyl-tRNA synthetase variant allows efficient in vivo incorporation of aryl ketone functionality into proteins (2002), J. Am. Chem. Soc., 124, 5652-5653.
[Shiraki 2003] Shiraki, K.; Tsuji, M.; Hashimoto, Y.; Fujimoto, K.; Fujiwara, S.; Takagi, M.; Imanaka, T. Genetic, enzymatic, and structural analyses of phenylalanyl-tRNA synthetase from Thermococcus kodakaraensis KOD1 (2003), J. Biochem., 134, 567-574.
[Lechler 1998] Lechler, A.; Kreutzer, R. The phenylalanyl-tRNA synthetase specifically binds DNA (1998), J. Mol. Biol., 278, 897-901.
[Bullard 1999] Bullard, J.M.; Cai, Y.C.; Demeler, B.; Spremulli, L.L. Expression and characterization of a human mitochondrial phenylalanyl-tRNA synthetase (1999), J. Mol. Biol., 288, 567-577.
[Savopoulos 2001] Savopoulos, J.W.; Hibbs, M.; Jones, E.J.; Mensah, L.; Richardson, C.; Fosberry, A.; Downes, R.; Fox, S.G.; Brown, J.R.; Jenkins, O. Identification, cloning, and expression of a functional phenylalanyl-tRNA synthetase (pheRS) from Staphylococcus aureus (2001), Protein Expr. Purif., 21, 470-484.
[Moor 2002] Moor, N.; Linshiz, G.; Safro, M. Cloning and expression of human phenylalanyl-tRNA synthetase in Escherichia coli: comparative study of purified recombinant enzymes (2002), Protein Expr. Purif., 24, 260-267.
[Roy 2004] Roy, H.; Ling, J.; Irnov, M.; Ibba, M. Post-transfer editing in vitro and in vivo by the beta subunit of phenylalanyl-tRNA synthetase (2004), EMBO J., 23, 4639-4648.
[Roy 2005] Roy, H.; Ling, J.; Alfonzo, J.; Ibba, M. Loss of editing activity during the evolution of mitochondrial phenylalanyl-tRNA synthetase (2005), J. Biol. Chem., 280, 38186-18192.
[Levin 2007] Levin, I.; Kessler, N.; Moor, N.; Klipcan, L.; Koc, E.; Templeton, P.; Spremulli, L.; Safro, M. Purification, crystallization and preliminary X-ray characterization of a human mitochondrial phenylalanyl-tRNA synthetase (2007), Acta Crystallogr. Sect. F, 63, 761-764.
[Moor 2006] Moor, N.; Kotik-Kogan, O.; Tworowski, D.; Sukhanova, M.; Safro, M. The crystal structure of the ternary complex of phenylalanyl-tRNA synthetase with tRNAPhe and a phenylalanyl-adenylate analogue reveals a conformational switch of the CCA end (2006), Biochemistry, 45, 10572-10583.
[Roy 2006] Roy, H.; Ibba, M. Phenylalanyl-tRNA synthetase contains a dispensable RNA-binding domain that contributes to the editing of noncognate aminoacyl-tRNA (2006), Biochemistry, 45, 9156-9162.
[Kodama 2006] Kodama, K.; Fukuzawa, S.; Sakamoto, K.; Nakayama, H.; Kigawa, T.; Yabuki, T.; Matsuda, N.; Shirouzu, M.; Takio, K.; Tachibana, K.; Yokoyama, S. A new protein engineering approach combining chemistry and biology, part I; site-specific incorporation of 4-iodo-L-phenylalanine in vitro by using misacylated suppressor tRNAPhe (2006), Chembiochem, 7, 1577-1581.
[Sasaki 2006] Sasaki, H.M.; Sekine, S.; Sengoku, T.; Fukunaga, R.; Hattori, M.; Utsunomiya, Y.; Kuroishi, C.; Kuramitsu, S.; Shirouzu, M.; Yokoyama, S. Structural and mutational studies of the amino acid-editing domain from archaeal/eukaryal phenylalanyl-tRNA synthetase (2006), Proc. Natl. Acad. Sci. USA, 103, 14744-14749.
[Ling 2007] Ling, J.; Yadavalli, S.S.; Ibba, M. Phenylalanyl-tRNA synthetase editing defects result in efficient mistranslation of phenylalanine codons as tyrosine (2007), RNA, 13, 1881-1886.
[Barrett 2008] Barrett, A.R.; Kang, Y.; Inamasu, K.S.; Son, M.S.; Vukovich, J.M.; Hoang, T.T. Genetic tools for allelic replacement in Burkholderia species (2008), Appl. Environ. Microbiol., 74, 4498-4508.
[Targoff 2008] Targoff, I.N. Autoantibodies and their significance in myositis (2008), Curr. Rheumatol. Rep., 10, 333-340.
[Evdokimov 2008] Evdokimov, A.G.; Mekel, M.; Hutchings, K.; Narasimhan, L.; Holler, T.; McGrath, T.; Beattie, B.; Fauman, E.; Yan, C.; Heaslet, H.; Walter, R.; Finzel, B.; Ohren, J.; McConnell, P.; Braden, T.; Sun, F.; Spessard, C.; Banotai, C.; Al-Kassim, L.; Ma, W.; Wengender, P.; Kole, D.; Garceau, N.; Toogood, P.; Liu, J. Rational protein engineering in action: The first crystal structure of a phenylalanine tRNA synthetase from Staphylococcus haemolyticus (2008), J. Struct. Biol., 162, 152-169.
[Oki 2008] Oki, K.; Sakamoto, K.; Kobayashi, T.; Sasaki, H.M.; Yokoyama, S. Transplantation of a tyrosine editing domain into a tyrosyl-tRNA synthetase variant enhances its specificity for a tyrosine analog (2008), Proc. Natl. Acad. Sci. USA, 105, 13298-13303.
[Klipcan 2008] Klipcan, L.; Levin, I.; Kessler, N.; Moor, N.; Finarov, I.; Safro, M. The tRNA-induced conformational activation of human mitochondrial phenylalanyl-tRNA synthetase (2008), Structure, 16, 1095-1104.
[Finarov 2009] Finarov, I.; Moor, N.; Kessler, N.; Safro, M. Crystallization and X-ray analysis of human cytoplasmic phenylalanyl-tRNA synthetase (2009), Acta Crystallogr. Sect. F, 65, 93-97.
[Yadavalli 2009] Yadavalli, S.S.; Klipcan, L.; Zozulya, A.; Banerjee, R.; Svergun, D.; Safro, M.; Ibba, M. Large-scale movement of functional domains facilitates aminoacylation by human mitochondrial phenylalanyl-tRNA synthetase (2009), FEBS Lett., 583, 3204-3208.
[Reynolds 2010] Reynolds, N.M.; Ling, J.; Roy, H.; Banerjee, R.; Repasky, S.E.; Hamel, P.; Ibba, M. Cell-specific differences in the requirements for translation quality control (2010), Proc. Natl. Acad. Sci. USA, 107, 4063-4068.
[Finarov 2010] Finarov, I.; Moor, N.; Kessler, N.; Klipcan, L.; Safro, M.G. Structure of human cytosolic phenylalanyl-tRNA synthetase: evidence for kingdom-specific design of the active sites and tRNA binding patterns (2010), Structure, 18, 343-353.
[Teramoto 2010] Teramoto, H.; Kojima, K. Cloning of Bombyx mori phenylalanyl-tRNA synthetase and the generation of its mutant with relaxed amino acid specificity (2010), J. Insect Biotechnol. Sericol., 79, 53-65.
[Banerjee 2011] Banerjee, R.; Reynolds, N.M.; Yadavalli, S.S.; Rice, C.; Roy, H.; Banerjee, P.; Alexander, R.W.; Ibba, M. Mitochondrial aminoacyl-tRNA synthetase single-nucleotide polymorphisms that lead to defects in refolding but not aminoacylation (2011), J. Mol. Biol., 410, 280-293.
[Mermershtain 2011] Mermershtain, I.; Finarov, I.; Klipcan, L.; Kessler, N.; Rozenberg, H.; Safro, M.G. Idiosyncrasy and identity in the prokaryotic Phe-system: crystal structure of E. coli phenylalanyl-tRNA synthetase complexed with phenylalanine and AMP (2011), Protein Sci., 20, 160-167.
[Almalki 2014] Almalki, A.; Alston, C.L.; Parker, A.; Simonic, I.; Mehta, S.G.; He, L.; Reza, M.; Oliveira, J.M.; Lightowlers, R.N.; McFarland, R.; Taylor, R.W.; Chrzanowska-Lightowlers, Z.M. Mutation of the human mitochondrial phenylalanine-tRNA synthetase causes infantile-onset epilepsy and cytochrome c oxidase deficiency (2014), Biochim. Biophys. Acta, 1842, 56-64.
[Moor 2011] Moor, N.; Klipcan, L.; Safro, M.G. Bacterial and eukaryotic phenylalanyl-tRNA synthetases catalyze misaminoacylation of tRNAPhe with 3,4-dihydroxy-L-phenylalanine (2011), Chem. Biol., 18, 1221-1229.
[Kwon 2015] Kwon, I.; Lim, S.I. Tailoring the substrate specificity of yeast phenylalanyl-tRNA synthetase toward a phenylalanine analog using multiple-site-specific incorporation (2015), ACS Synth. Biol., 4, 634-643 .
[Popp 2015] Popp, O.; Larraillet, V.; Kettenberger, H.; Gorr, I.H.; Hilger, M.; Lipsmeier, F.; Zeck, A.; Beaucamp, N. Molecular polygamy The promiscuity of L-phenylalanyl-tRNA-synthetase triggers misincorporation of meta- and ortho-tyrosine in monoclonal antibodies expressed by Chinese hamster ovary cells (2015), Biotechnol. Bioeng., 112, 1187-1199 .
[Gan 2017] Gan, R.; Perez, J.G.; Carlson, E.D.; Ntai, I.; Isaacs, F.J.; Kelleher, N.L.; Jewett, M.C. Translation system engineering in Escherichia coli enhances non-canonical amino acid incorporation into proteins (2017), Biotechnol. Bioeng., 114, 1074-1086 .
[Hu 2015] Hu, Y.; Palmer, S.; Munoz, H.; Bullard, J. High throughput screen identifies natural product inhibitor of phenylalanyl-tRNA synthetase from Pseudomonas aeruginosa and Streptococcus pneumoniae (2015), Curr. Drug Discov. Technol., 11, 279-292 .
[Moghal 2016] Moghal, A.; Hwang, L.; Faull, K.; Ibba, M. Multiple quality control pathways limit non-protein amino acid use by yeast cytoplasmic phenylalanyl-tRNA synthetase (2016), J. Biol. Chem., 291, 15796-15805 .
[Teramoto 2016] Teramoto, H.; Kojima, K. Inhibitory effects on silk fibroin production by the expression of phenylalanyl-tRNA synthetase mutants in posterior silk glands of Bombyx mori (2016), J. Insect Biotechnol. Sericol., 85, 31-37 .
[Kartvelishvili 2016] Kartvelishvili, E.; Peretz, M.; Tworowski, D.; Moor, N.; Safro, M. Chimeric human mitochondrial PheRS exhibits editing activity to discriminate nonprotein amino acids (2016), Protein Sci., 25, 618-626 .
[Kartvelishvili 2017] Kartvelishvili, E.; Tworowski, D.; Vernon, H.; Moor, N.; Wang, J.; Wong, L.J.; Chrzanowska-Lightowlers, Z.; Safro, M. Kinetic and structural changes in HsmtPheRS, induced by pathogenic mutations in human FARS2 (2017), Protein Sci., 26, 1505-1516 .